tert-Butylbicyclophosphorothionate
KEGG compound C19930
Also called: tert-Butylbicyclophosphorothioic acid; TBPS

Properties:
* Formula: C8H15O3PS
* Exact mass: 222.0480
* Mol weight: 222.24

Cross-references:
* CAS: 70636-86-1
* PubChem: 135626396
